Organism: Homo sapiens

Steps in order:

Step 1. Binding of newly synthesized MHC class I heavy chain (HC) with calnexin
Equation: monoglucosylated MHC class I HC + Chaperones calnexin/BiP => monoglucosylated MHC class I HC:Calnexin/BiP
Location: lumenal side of endoplasmic reticulum membrane
The newly synthesized MHC class I heavy chain (HC) translocates into the endoplasmic reticulum (ER) and binds rapidly to calnexin (CNX), a transmembrane calcium-dependent lectin with chaperone activity. CNX recognizes and binds to an N-linked monoglycosylated Glc1Man9GlcNAc2 carbohydrate group found attached to the conserved Asn-86 in the HC. Interaction of HC with CNX promotes the formation of intrachain disulfide bonds. Another candidate ER chaperon protein is immunoglobulin binding protein (BiP), found to associate with HC in the absence of CNX. These chaperones can cooperate in protein folding and prevention of aggregation.
Where:
  monoglucosylated MHC class I HC = complex of (Glc)1 (GlcNAc)2 (Man)9, Class I MHC heavy chain (MHC HC)
  (Glc)1 (GlcNAc)2 (Man)9 = N-{alpha-Glc-(1->3)-alpha-Man-(1->2)-alpha-Man-(1->2)-alpha-Man-(1->3)-[alpha-Man-(1->2)-alpha-Man-(1->3)-[alpha-Man-(1->2)-alpha-Man-(1->6)]-alpha-Man-(1->6)]-beta-Man-(1->4)-beta-GlcNAc-(1->4)-beta-GlcNAc}-L-Asn residue
  Class I MHC heavy chain (MHC HC) = any of HLA-A, HLA-C, HLA-E, HLA-F, HLA-G, class I MHC B7 (HLA-B), HLA-H
  Chaperones calnexin/BiP = any of CANX, HSPA5
  monoglucosylated MHC class I HC:Calnexin/BiP = complex of monoglucosylated MHC class I HC, Chaperones calnexin/BiP
Evidence (PubMed): 11470776, 11514579, 12495737, 7876241, 10777614, 11160214, 7642652, 9605141
Leads to: step 2

Step 2. Interaction of Erp57 with MHC class I HC
Equation: PDIA3 [endoplasmic reticulum lumen] + monoglucosylated MHC class I HC:Calnexin/BiP [lumenal side of endoplasmic reticulum membrane] => MHC class I HC:Calnexin/BiP:Erp57 [lumenal side of endoplasmic reticulum membrane]
Endoplasmic reticulum resident protein 57 (ERp57), is a member of the protein disulphide isomerase (PDI) family of thiol oxidoreducatases. It associates with Calnexin (CNX), and its soluble homolog calreticulin (CRT) and is recruited to MHC Class I Heavy Chain (HC). ERp57 is involved in the formation of HC disulphide bonds.
Where:
  MHC class I HC:Calnexin/BiP:Erp57 = complex of PDIA3, monoglucosylated MHC class I HC:Calnexin/BiP
Leads to: step 3

Step 3. Interaction of beta-2-microglobulin (B2M) chain with class I HC
Equation: B2M(21-119) [endoplasmic reticulum lumen] + MHC class I HC:Calnexin/BiP:Erp57 [lumenal side of endoplasmic reticulum membrane] => MHC HC:B2M:Erp57 [lumenal side of endoplasmic reticulum membrane] + Chaperones calnexin/BiP [lumenal side of endoplasmic reticulum membrane]
Interaction of calnexin (CNX) with MHC class I HC stabilizes it and facilitates the association of the beta2 microglobulin component (B2M). The two chains are linked noncovalently via interaction of B2M and the alpha3 domain of MHC HC. After formation of the HC:B2M heterodimer, the MHC complex dissociates from CNX.
Where:
  MHC HC:B2M:Erp57 = complex of PDIA3, B2M(21-119), monoglucosylated MHC class I HC
Evidence (PubMed): 14681859, 2450918, 10064069
Leads to: step 4

Step 4. Formation of peptide loading complex (PLC)
Equation: BAP31 oligomer [lumenal side of endoplasmic reticulum membrane] + MHC HC:B2M:Erp57 [lumenal side of endoplasmic reticulum membrane] + TAP [endoplasmic reticulum membrane] + TAPBP [lumenal side of endoplasmic reticulum membrane] + CALR [lumenal side of endoplasmic reticulum membrane] => MHC:B2M peptide loading complex [endoplasmic reticulum membrane]
Upon interaction of Beta-2-microglobin (B2M) with MHC class I Heavy Chain (HC), calnexin is fully replaced by its soluble ortholog calreticulin (CRT) and this complex is incorporated into the peptide loading complex (PLC). PLC is a multiprotein complex that includes CRT, ERp57 and the additional components tapasin, transporter associated with antigen processing (TAP) and Bap31. The stoichometry of components in PLC remains unclear. The PLC loads antigenic peptides onto MHC class I molecules; components of the PLC cooperate to stabilize the MHC class I complex and optimally load peptides. Tapasin is a type I transmembrane protein that interacts directly with TAP and tethers the MHC complex to it. TAP facilitates the transport of peptides from the cytosol to the ER lumen. B cell receptor–associated protein (Bap31), a putative cargo receptor, associates with HC and acts as a retrograde transporter, carrying peptide-loaded class I MHC molecules.
Where:
  TAP = complex of TAP1, TAP2
  MHC:B2M peptide loading complex = complex of BAP31 oligomer, MHC HC:B2M:Erp57, TAP, TAPBP, CALR
Evidence (PubMed): 19119025, 16465444, 14718384, 19426129, 19361863, 15286279
Leads to: step 7

Step 5. Transport of Antigen peptide in to ER
Equation: oligopeptide fragment (8-16aa) [cytosol] + H2O [cytosol] + 2 ATP [cytosol] => 2 ADP [cytosol] + 2 Pi [cytosol] + oligopeptide fragment [endoplasmic reticulum lumen]
Catalyst: TAP [endoplasmic reticulum membrane], ABC-type peptide antigen transporter activity (EC 7.4.2.14)
Transporter associated with antigen processing (TAP) is a heterodimeric complex, composed of TAP1 and TAP2 proteins, members of the ATP-binding cassette (ABC) superfamily. TAP consists of two transmembrane domains (TMDs) and two cytosolic nucleotide-binding domains. Peptide binding to the cytosolic-facing cavity formed by the TMDs causes it to undergo a conformational change that induces ATP hydrolysis, forcing the opening of a pore and translocation of the peptide into the ER lumen. TAP transports peptides in the range of 8-16 amino acids into the ER, which is the peptide length typically generated by the immunoproteasome.
Where:
  oligopeptide fragment (8-16aa) = oligopeptide
  oligopeptide fragment = oligopeptide
Evidence (PubMed): 10600378, 19261456, 8342042, 12645939
Follows, from another pathway: Proteasomal cleavage of substrate; Trimming of N-ter extended precursor fragments by cytosolic aminopeptidases; Proteasomal clevage of exogenous antigen (immunoproteasome catalyst); Proteasomal cleavage of intracellular substrate (immunoproteasome catalyst); Proteasomal cleavage of intracellular substrate (PA28-alpha-beta-20S proteasome catalyst)
Leads to: step 6

Step 6. Trimming of peptides in ER
Equation: oligopeptide fragment => L-amino acid + oligopeptide
Location: endoplasmic reticulum lumen
Catalyst: ERAP1/2, endopeptidase activity
Transporter associated with antigen processing (TAP) prefers peptides 8-16 residues long, slightly longer than the canonical 8-10 residue peptides that fit into class I MHC binding sites. These longer peptides are further trimmed at their N-termini by the ER-associated aminopeptidase (ERAP). ERAP trims peptides to a length of 8-10 residues, suitable for loading into the MHC class I binding groove.
Where:
  L-amino acid = L-alpha-amino acid zwitterion
  ERAP1/2 = any of ERAP2, ERAP1
Evidence (PubMed): 12436109, 12436110, 17088086
Leads to: step 7

Step 7. Loading of antigenic peptides on to class I MHC
Equation: oligopeptide [endoplasmic reticulum lumen] + MHC:B2M peptide loading complex [endoplasmic reticulum membrane] => Antigenic peptide:MHC:B2M peptide loading complex [endoplasmic reticulum membrane]
MHC class I heterodimers are only stable in peptide bound form and only as a trimer (with bound peptide) present on the cell surface. Class I MHC molecules prefer nonapeptides, and less frequently use octa- or deca-peptides. The peptide binding groove in MHC class I molecules is formed by the intimate association of the alpha1 and alpha2 domains of the heavy chain. Structural studies have revealed that the alpha1:alpha2 domains form a single peptide binding groove consisting of 2 parallel helices on a floor of 8 beta-strands. Hydrogen bonding networks are established in the binding groove with the antigenic peptide main chain and terminal atoms that enable largely sequence independent ligation. Upon peptide binding the class I MHC molecule releases from the peptide loading complex (PLC) and clusters at ER exit sites and is finally exported to the cell surface.
MHC I molecules bound to low-affinity peptides are not transferred to the cell surface and are instead cycled back to ER. They can proceed to the cell surface only when they become bound to high-affinity peptide (Howe et al, 2009; Garstka et al, 2007). Calreticulin binds to these low-affinity peptide bound class I molecules and mediate the retrieval from golgi apparatus to ER and for effcient presentation of a model antigen (Howe et al, 2009).
Where:
  Antigenic peptide:MHC:B2M peptide loading complex = complex of oligopeptide, MHC:B2M peptide loading complex
Evidence (PubMed): 21050182, 2038058, 17656363, 16473882, 19851281
Leads to: step 8

Step 8. Dissociation of the Antigenic peptide:MHC:B2M peptide loading complex
Equation: Antigenic peptide:MHC:B2M peptide loading complex [endoplasmic reticulum membrane] => Antigen peptide bound class I MHC:BAP31 oligomer [lumenal side of endoplasmic reticulum membrane] + TAP [endoplasmic reticulum membrane] + PDIA3 [endoplasmic reticulum lumen] + TAPBP [lumenal side of endoplasmic reticulum membrane] + CALR [lumenal side of endoplasmic reticulum membrane]
Upon peptide binding the class I MHC molecule releases from the peptide loading complex (PLC) and clusters at ER exit sites and is finally exported to the cell surface.
MHC I molecules bound to low-affinity peptides are not transferred to the cell surface and are instead cycled back to ER. They can proceed to the cell surface only when they become bound to high-affinity peptide (Howe et al. 2009, Garstka et al. 2007). Calreticulin binds to these low-affinity peptide bound class I molecules and mediate the retrieval from golgi apparatus to ER and for effcient presentation of a model antigen (Howe et al. 2009).
Where:
  Antigen peptide bound class I MHC:BAP31 oligomer = complex of BAP31 oligomer, Peptide bound class I MHC
  Peptide bound class I MHC = complex of B2M(21-119), monoglucosylated MHC class I HC, oligopeptide
Evidence (PubMed): 21050182, 2038058, 17656363, 16473882, 19851281
Leads to: step 9

Step 9. Transport of MHC heterotrimer to ER exit site
Equation: Antigen peptide bound class I MHC:BAP31 oligomer => BAP31 oligomer + Antigen peptide bound class I MHC
Location: lumenal side of endoplasmic reticulum membrane
When the loaded peptide is of a sufficiently high-affinity the trimeric complex is transported to a special ER exit site by a putative cargo receptor, B cell receptor-associated protein (BAP31), where it translocates to the cell surface, possibly by transport in COPII-coated vesicles.
Where:
  Antigen peptide bound class I MHC = complex of B2M(21-119), monoglucosylated MHC class I HC, oligopeptide
Evidence (PubMed): 17056546, 19342655, 11163199, 14718384
Leads to: step 11
Leads on, in another pathway, to: SARS-CoV-2 8 binds class I MHC

Step 10. Coat Assembly
Equation: SEC23:SEC24 [cytosol] + SAR1B:GTP [endoplasmic reticulum membrane] => SAR1B:GTP:SEC23:SEC24 [endoplasmic reticulum membrane]
Sar1p-GTP recruits the cytoplasmic Sec23p-Sec24p complex. (Though not represented in the subsequent steps, Sec23p-Sec24p would bind to members of the p24 protein family of possible cargo receptors, and together with Sar1p bind the appropiate v-SNARE, and Rab-GTP.)
Where:
  SEC23:SEC24 = complex of SEC24, SEC23A
  SEC24 = any of SEC24A, SEC24B, SEC24C, SEC24D
  SAR1B:GTP = complex of GTP, SAR1B
  SAR1B:GTP:SEC23:SEC24 = complex of SEC23:SEC24, SAR1B:GTP
Evidence (PubMed): 10825291, 10982397
Leads to: step 11

Step 11. Capturing cargo and formation of prebudding complex
Equation: Antigen peptide bound class I MHC [lumenal side of endoplasmic reticulum membrane] + SAR1B:GTP:SEC23:SEC24 [endoplasmic reticulum membrane] => Sar1p:GTP:Sec23p:Sec24p:Ag bound MHC class I [lumenal side of endoplasmic reticulum membrane]
Negative regulators: 8:class I MHC:BECN1 complex [endoplasmic reticulum membrane] (active unit: 8 homodimer)
The cytoplasmic tails of MHC class I molecules do not possess any of the known ER export sequences. BAP31 acts as a cargo receptor by exporting peptide-loaded class I MHC molecules to the ER exit sites or ER/Golgi intermediate compartment. Sec24 of the Sec23-Sec24/Sar1-GTP complex catches cargo by direct contact, forming the prebudding complex. Sar1/Sec23-Sec24 can bring about curvature of the membrane in the formation of vesicle. The cargo (antigen-bound MHC) accumulates within the COPII vesicle by binding to the Sec24 polypeptide of the COPII coat.
SARS-CoV-2 ORF8 (8) induces BECN1-dependent autophagy to degrade class I MHC leading to impaired antigen presentation (Zhang Y et al. 2021).
Where:
  Sar1p:GTP:Sec23p:Sec24p:Ag bound MHC class I = complex of Antigen peptide bound class I MHC, SEC23:SEC24, SAR1B:GTP
  8:class I MHC:BECN1 complex = complex of 8:antigen peptide bound class I MHC, ATG14:PIK3C3:PIK3R4:BECN1
  8:antigen peptide bound class I MHC = complex of Antigen peptide bound class I MHC, 8 homodimer
  8 homodimer = complex of 2 8
  ATG14:PIK3C3:PIK3R4:BECN1 = complex of PIK3C3, BECN1, PIK3R4, ATG14
Evidence (PubMed): 10825291, 11163199, 17316621, 34021074, 10982397
Leads to: step 12

Step 12. Recruitment of Sec31p:Sec13p to prebudding complex and formation of COPII vesicle
Equation: SEC13 [cytosol] + Sar1p:GTP:Sec23p:Sec24p:Ag bound MHC class I [lumenal side of endoplasmic reticulum membrane] + SEC31A [cytosol] => COPII vesicle with MHC class I [lumenal side of endoplasmic reticulum membrane]
Sec13-Sec31 binds the prebudding complex and this Sec13-Sec31 heterotetramer forms the outer structural scaffold of the coat. Sec13-Sec31 is likely to crosslink the prebudding complexes generating COPII-coated vesicles.
Where:
  COPII vesicle with MHC class I = complex of Sar1p:GTP:Sec23p:Sec24p:Ag bound MHC class I, Sec13p:Sec31p Complex
  Sec13p:Sec31p Complex = complex of SEC13, SEC31A
Evidence (PubMed): 10825291, 17316621, 10982397
Leads to: step 13

Step 13. Budding of COPII coated vesicle
Equation: COPII vesicle with MHC class I [lumenal side of endoplasmic reticulum membrane] => COPII vesicle with MHC class I [ER to Golgi transport vesicle membrane]
Once the entire COPII coat has been assembled, the bud is separated from the ER membrane in the form of a COPII coated vesicle.
Evidence (PubMed): 10825291, 10982397
Leads to: step 14

Step 14. Disassembly of COPII coated vesicle
Equation: COPII vesicle with MHC class I [ER to Golgi transport vesicle membrane] + GDP [cytosol] + H2O [cytosol] => SEC13 [cytosol] + SEC24 [cytosol] + GTP [cytosol] + SEC23A [cytosol] + SAR1B:GDP [cytosol] + Antigen peptide bound class I MHC [ER to Golgi transport vesicle membrane] + SEC31A [cytosol]
Catalyst: Sar1b:Sec23p:Sec24p:Sec13p:Sec31p Complex [ER to Golgi transport vesicle membrane], GTPase activity (active unit: SAR1B) (EC 3.6.5.-)
Before the cargo vesicle can fuse with target membrane, the COPII protein coat must be disassembled and its components released into cytosol. This uncoating is triggered by hydrolysis of the bound GTP to produce Sar1p-GDP, which has decreased affinity for the vesicle membrane. Disassociation of Sar1p-GDP from the membrane is followed by the release of the other COPII subunits.
Where:
  SAR1B:GDP = complex of SAR1B, GDP
  Sar1b:Sec23p:Sec24p:Sec13p:Sec31p Complex = complex of SAR1B, Sec13p:Sec31p Complex, SEC23:SEC24
Evidence (PubMed): 10825291, 17316621, 10982397
Leads to: step 15

Step 15. Journey of cargo through Golgi complex
Equation: Antigen peptide bound class I MHC [ER to Golgi transport vesicle membrane] => Antigen peptide bound class I MHC [Golgi membrane]
Cargo must pass through the various compartments of the Golgi complex to reach the plasma membrane. This may occur through either of the two well known models, cisternal maturation or vesicular transport (Refer to review articles Glick et al. 2009, Jackson 2009, Nakano et al. 2010).
Evidence (PubMed): 19575639, 20605430, 19193869, 15927284
Leads to: step 16

Step 16. Expression of peptide bound class I MHC on cell surface
Equation: Antigen peptide bound class I MHC [Golgi membrane] => Antigen peptide bound class I MHC [plasma membrane]
After passing through the Golgi complex, secretory cargo is packaged into post-Golgi transport intermediates (post-Golgi), which translocate plus-end directed along microtubules to the plasma membrane.
There at least two classes of clathrin coated vesicles in cells, one predominantly Golgi-associated, involved in budding from the trans-Golgi network and the other at the plasma membrane. Here the clathrin-coated vesicles emerging from the Golgi apparatus are triggered by the heterotetrameric adaptor protein complex, AP-1 at the trans-Golgi network membrane. The cargo can be transmembrane, membrane associated or golgi luminal proteins. Each step in the vesicle sculpting pathway, gathers cargo and clathrin triskeletons, until a complete vesicular sphere is formed. With the scission of the membrane the vesicle is released and eventually losses its clathrin coat.
Evidence (PubMed): 11163199, 20605430, 19193869

Participating genes (29): ATG14, B2M, BECN1, CALR, CANX, ERAP1, ERAP2, HLA-A, HLA-B, HLA-C, HLA-E, HLA-F, HLA-G, HLA-H, HSPA5, PDIA3, PIK3C3, PIK3R4, SAR1B, SEC13, SEC23A, SEC24A, SEC24B, SEC24C, SEC24D, SEC31A, TAP1, TAP2, TAPBP
Severe acute respiratory syndrome coronavirus 2 genes: 8

These steps make up the pathway: Antigen Presentation: Folding, assembly and peptide loading of class I MHC
Reactome R-HSA-983170

Part of: Class I MHC mediated antigen processing & presentation

Unlike other glycoproteins, correct folding of MHC class I molecules is not sufficient to trigger their exit from the ER, they exit only after peptide loading. Described here is the process of antigen presentation which consists of the folding, assembly, and peptide loading of MHC class I molecules. The newly synthesized MHC class I Heavy Chain (HC) is initially folded with the help of several chaperones (calnexin, BiP, ERp57) and then binds with Beta-2-microglobulin (B2M). This MHC:B2M heterodimer enters the peptide loading complex (PLC), a multiprotein complex that includes calreticulin, endoplasmic reticulum resident protein 57 (ERp57), transporter associated with antigen processing (TAP) and tapasin. Peptides generated from Ub-proteolysis are transported into the ER through TAP. These peptides are further trimmed by ER-associated aminopeptidase (ERAP) and loaded on to MHC class I molecules. Stable MHC class I trimers with high-affinity peptide are transported from the ER to the cell surface by the Golgi apparatus.
Evidence (PubMed): 15224092, 12495737, 19178136, 18641646, 18926908